AlvCapExch_0 (Physiome JSim model)

MODEL NUMBER: 0429 MODEL NAME: AlvCapExch SHORT DESCRIPTION: Models two compartments, fluid and air, for a soluble gas passively exchanging between the volumes, V1 liquid, V2 air, forming a closed system. Assumes constant volumes, dry air. Simple model of alveolar-capillary gas exchange. If you want to use solubility coefficient in terms of M/mmHg instead of ml CO2 per ml water: real R = 62.36358 L*mmHg/(K*mole); // ideal gas const real alphaCO2w37M_mmHg M/mmHg; // Conc of CO2 in water per mmHg alphaCO2w37M_mmHg = AlphaCO2w37/(R*(37+273)*(1 K)); real CO2_gasConcPermmHgRatio M/mmHg; // Conc of CO2 per mmHg of CO2 in air space at 1 atm CO2_gasConcPermmHgRatio = 1/(R*(37+273)*(1 K)); real tau(t) sec^-1; tau = PSalvCO2*(V1* (alphaCO2w37M_mmHg/CO2_gasConcPermmHgRatio)+V2)/(V1*V2* (alphaCO2w37M_mmHg/CO2_gasConcPermmHgRatio)) ; real coeff= (1/(V1* (alphaCO2w37M_mmHg/CO2_gasConcPermmHgRatio)+V2)); real pCO2wAnalytical(t) mmHg; pCO2wAnalytical = coeff*(pCO2alv0*V2+pCO2w0*V1* (alphaCO2w37M_mmHg/CO2_gasConcPermmHgRatio)+ V2*(pCO2w0-pCO2alv0)*exp(-t*tau)); END OF MODEL DIAGRAM: ________________________ | | | | V1 | V2 | | water <-> gas | |___________|__________|
DETAILED DESCRIPTION: Simple two compartment model of gas exchange between fluid and gas compartments. Emphasis is on mass exchange as the mass flux of gas across a phase boundary can be confusing. For this model the compartment volumes and temperature are held constant and the system is closed so that the total mass in the system is constant.
Amount of CO2 in water compartment = QCO2cap (mol) = CCO2 (mmoles/ml) * VolWater (ml) Amount of CO2 in air compartment = QCO2air (mol) = pCO2 (mmHg) * VolAir (ml) *(pCO2/760)/(((37+273)/273)*22400 ml/mol) Example for water with pCO2 of 50 mmHg: Amount Q for CO2 in H2O at 37C (or 310K) = = AlphaCO2w37 (ml/ml)* (50/760) / (((37+273)/273)*22400)
STP O2 and CO2 Solubility Equations from Christmas 2017 Eq 4a and 4b: Christmas KM and Bassingthwaighte JB. Equations for O2 and CO2 solubilities in saline and plasma: Combining temperature and density dependences. J Appl Physiol 122: 1313-1320, 2017.
SHORTCOMINGS/GENERAL COMMENTS: NEXT STEPS: 1. Account for volume change in Alv Air with fluxes, change of temp, shift in sol 2. Account for bicarb buffering in plasma or saline 3. Account for CO2 binding to Hb at varied pO2 levels. 4. Show Hb dissoc curves for CO2 and O2 5. Show any shift in Kd for O2 caused by CO2 binding to Hb
KEY WORDS: gas exchange, Compartment model, ODE, carbon dioxide, oxygen, gas solubilty, mass balance, alveolus, lung, Cardiac grid, tutorial
REFERENCES: Christmas KM and Bassingthwaighte JB. Equations for O2 and CO2 solubilities in saline and plasma: Combining temperature and density dependences. J Appl Physiol 122: 1313-1320, 2017.
Dash RK and Bassingthwaighte JB. Erratum to: Blood HbO2 and HbCO2 dissociation curves at varied O2, CO2, pH, 2,3-DPG and Temperature Levels. Ann Biomed Eng 38(4): 1683-1701, DOI: 10.1007/s10439-010-9948-y PMC2862600, 2010
Hills BA, Gas Transfer in the Lung (Book), Cambridge University Press, London, 1974
Comroe J, Lung (Book), YEAR BOOK MEDICAL, Second Edition edition (1965)
Lung and compartmental tutorials: https://www.physiome.org/Models/tutorial.html
REVISION HISTORY: Original Author : JBB Date: 21aug2019 Revised by: Date: : description of revision
When citing JSim please use this reference: Butterworth E, Jardine BE, Raymond GM, Neal ML, Bassingthwaighte JB. JSim, an open-source modeling system for data analysis [v3; ref status: indexed, http://f1000r.es/3n0] F1000Research 2014, 2:288 (doi: 10.12688/f1000research.2-288.v3)


Rules and equations
- QCO2molV1 = AlphaCO2w37 * pCO2w / atm1 * V1 / 25435.9
- QCO2molAlv = V2 * pCO2alv / atm1 / 25435.9
- Qtot = QCO2molV1 + QCO2molAlv
- tau = PSalvCO2 * (V1 * AlphaCO2w37 + V2) / (V1 * V2 * AlphaCO2w37)
- coeff = 1 / (V1 * AlphaCO2w37 + V2)
- pCO2wAnalytical = coeff * (pCO2alv0 * V2 + pCO2w0 * V1 * AlphaCO2w37 + V2 * (pCO2w0 - pCO2alv0) * exp(time * tau * (-1)))
- AlphaO2pl37 = (1 - ((rhoplasm - rhoH2O) / rhoH2O)^0.497 * 0.59) * 0.229328 * 0.0328 + 0.0163
- AlphaO2sal37 = (1 - ((rhosaline - rhoH2O) / rhoH2O)^0.497 * 0.59) * 0.229328 * 0.0328 + 0.0163
- AlphaO2w37 = 1 * 0.229328 * 0.0328 + 0.0163
- AlphaCO2pl37 = (1 - ((rhoplasm - rhoH2O) / rhoH2O)^0.877 * 2.256) * 0.564742
- AlphaCO2sal37 = (1 - ((rhosaline - rhoH2O) / rhoH2O)^0.877 * 2.256) * 0.564742
- d(pCO2w)/dt = PSalvCO2 * (pCO2w - pCO2alv) / (V1 * AlphaCO2w37) * (-1)
- d(pCO2alv)/dt = PSalvCO2 * (pCO2w - pCO2alv) / V2

Parameters
PSalvCO2 = 10 ml/s; rhosaline = 0.99933 g/ml; V2 = 1 ml; V1 = 0.05 ml; pCO2w mmHg; pCO2alv0 = 10 mmHg; rhoplasm = 1.02 g/ml; atm1 = 760 mmHg; AlphaCO2w37 = 0.564742; rhoH2O = 0.99332 g/ml; pCO2alv mmHg; pCO2w0 = 50 mmHg

Initial assignments
- pCO2w = pCO2w0
- pCO2alv = pCO2alv0